Type: protein
Organism: Homo sapiens

Curated causal relations that act on it:
- CHL1 (Neural cell adhesion molecule L1-like protein) up-regulates the quantity of [this protein] by relocalization.
  Evidence (PMID 7961622; Rattus norvegicus, central nervous system): Neurofascin, L1, NrCAM, NgCAM, and neuroglian are membrane-spanning cell adhesion molecules with conserved cytoplasmic domains that are believed to play important roles in development of the nervous system. This report presents biochemical evidence that the cytoplasmic domains of these molecules associate directly with ankyrins, a family of spectrin-binding proteins located on the cytoplasmic surface of specialized plasma membrane domains.
- NFASC (Neurofascin) up-regulates the quantity of [this protein] by relocalization.
  Evidence (PMID 7961622; Rattus norvegicus, central nervous system): Neurofascin, L1, NrCAM, NgCAM, and neuroglian are membrane-spanning cell adhesion molecules with conserved cytoplasmic domains that are believed to play important roles in development of the nervous system. This report presents biochemical evidence that the cytoplasmic domains of these molecules associate directly with ankyrins, a family of spectrin-binding proteins located on the cytoplasmic surface of specialized plasma membrane domains.
- NRCAM (Neuronal cell adhesion molecule) up-regulates the quantity of [this protein] by relocalization.
  Evidence (PMID 7961622; Rattus norvegicus, central nervous system): Neurofascin, L1, NrCAM, NgCAM, and neuroglian are membrane-spanning cell adhesion molecules with conserved cytoplasmic domains that are believed to play important roles in development of the nervous system. This report presents biochemical evidence that the cytoplasmic domains of these molecules associate directly with ankyrins, a family of spectrin-binding proteins located on the cytoplasmic surface of specialized plasma membrane domains.

Regulated entity: ANK1
Identifier: P16157
Protein name: Ankyrin-1